Relations of Homo sapiens KRT7-AS in Comparative Toxicogenomics Database, through Pathway Commons
Pathway Commons computed the links between genes from records about chemicals. Many just mean that two genes share a chemical or a treatment in the cited papers.

KRT7-AS controls expression of KRT7 [PMID 33656867].
KRT7-AS is affected by cadmium atom [PMID 36602393]; hydroxyl [PMID 33656867]; ozone [PMID 33656867]; sodium arsenite [PMID 34032870].